Pathway figure: Mechanism of Calcineurin B-like protein 4 (CBL4)-CBL-interacting protein kinase (CIPK24) signaling pathway
Paper: Mechanisms and Physiological Roles of the CBL-CIPK Networking System in Arabidopsis thaliana. Jingjing Mao, et al. Genes (Basel). 2016 Sep;7(9):62. PMC5042392, F1
Automatic matches of the figure's words to Homo sapiens gene names (unchecked): SOS1, ABI2, CXCL8

Caption: Mechanism of Calcineurin B-like protein 4 (CBL4)-CBL-interacting protein kinase (CIPK24) signaling pathway. (a) The Ca2+-binding CBL4 interacts with the NAF motif of CIPK24 and changes the conformation of CIPK24. CIPK24 exposes its activation loop and then is phosphorylated by an unknown upstream protein kinase. Activated CIPK24 phosphorylates and stimulates salt overly sensitive 1 (SOS1), subsequently; (b) Abscisic acid-insensitive 2 (ABI2) binds to the phosphatase interaction (PPI) domain of CIPK24 and dephosphorylates SOS1 which was phosphorylated by CIPK24; (c) Activated CIPK24 is dephosphorylated by ABI2 and its activity is inhibited.
